Organism: Homo sapiens
Source: TFcensus, tfcensus class

Members (705):
- AIRE, ALX1, ALX3, ALX4, AR, ARNT, ARNT2, ARX, ASCL1, ASCL2, ASCL3, ASCL4, ASH1L, ATF1, ATF2, ATF3, ATF4, ATF5, ATF6, ATF6B, ATF7, ATOH1, ATOH7, BACH1, BACH2, BARHL1, BARHL2, BARX1, BARX2, BATF, BATF2, BCL11B, BCL6, BCL6B, BHLHA15, BHLHE22, BHLHE23, BHLHE40, BMAL1, BMAL2, BNC1, CBFB, CDC5L, CDX1, CDX2, CDX4, CEBPB, CEBPE, CEBPG, CEBPZ
- CIC, CLOCK, CREB1, CREB3, CREB3L1, CREB3L2, CREB3L4, CREB5, CREBL2, CREBZF, CREM, CRX, CTCF, CTCFL, CUX2, DACH1, DACH2, DBP, DDIT3, DEAF1, DLX1, DLX2, DLX3, DLX4, DLX5, DLX6, DMRT1, DMRT2, DMRT3, DMTF1, DPF2, E2F1, E2F2, E2F3, E2F4, E2F5, E2F6, E4F1, EBF1, EBF3, EGR1, EGR2, EGR3, EHF, ELF1, ELF2, ELF3, ELF4, ELF5, ELK1
- ELK3, ELK4, EMX2, EOMES, EPAS1, ERF, ERG, ESR1, ESR2, ESRRA, ESRRB, ESRRG, ETS1, ETS2, ETV1, ETV2, ETV3, ETV4, ETV5, ETV6, ETV7, EZH1, EZH2, FEV, FIGLA, FLI1, FOS, FOSB, FOSL1, FOSL2, FOXA1, FOXA2, FOXA3, FOXB1, FOXC1, FOXD3, FOXE1, FOXG1, FOXH1, FOXI1, FOXJ2, FOXK2, FOXM1, FOXN1, FOXN2, FOXO4, FOXP1, FOXP2, GABPA, GATA1
- GATA2, GATA3, GATA4, GATA5, GATA6, GCM1, GCM2, GFI1B, GLI1, GLI2, GLI3, GLIS1, GMEB1, GMEB2, GRHL1, GRHL2, GRHL3, GSC, GSC2, GSX1, GSX2, HAND1, HAND2, HBP1, HES1, HES2, HES7, HESX1, HEY1, HEY2, HEYL, HHEX, HIC1, HIC2, HIF1A, HIF3A, HINFP, HIVEP1, HIVEP2, HIVEP3, HLX, HMX1, HNF1A, HNF1B, HNF4A, HNF4G, HOXA1, HOXA10, HOXA11, HOXA13
- HOXA2, HOXA3, HOXA4, HOXA5, HOXA6, HOXA7, HOXA9, HOXB1, HOXB13, HOXB2, HOXB3, HOXB4, HOXB5, HOXB6, HOXB7, HOXB8, HOXB9, HOXC10, HOXC11, HOXC12, HOXC13, HOXC4, HOXC5, HOXC6, HOXC8, HOXC9, HOXD1, HOXD10, HOXD11, HOXD12, HOXD13, HOXD3, HOXD4, HOXD8, HOXD9, HSF1, HSF2, HSF4, HSF5, HSFY2, ID1, ID2, ID3, IKZF1, IKZF3, INSM1, IRF1, IRF2, IRF3, IRF4
- IRF5, IRF6, IRF7, IRF8, IRF9, IRX1, IRX2, IRX3, IRX4, IRX6, ISL1, ISL2, JAZF1, JUN, JUNB, JUND, KLF1, KLF10, KLF11, KLF12, KLF13, KLF15, KLF16, KLF2, KLF4, KLF5, KLF6, KLF8, KLF9, LBX1, LCOR, LCORL, LEF1, LHX2, LHX3, LHX4, LHX6, LHX9, LMX1A, LMX1B, LYL1, MAEL, MAF, MAFA, MAFB, MAFF, MAFG, MAFK, MAX, MAZ
- MEF2A, MEF2B, MEF2C, MEF2D, MEIS1, MEIS2, MEIS3, MEOX2, MESP2, MIER1, MITF, MIXL1, MLX, MLXIP, MLXIPL, MNT, MSC, MSX1, MSX2, MTF1, MXD1, MXD3, MXD4, MXI1, MYB, MYBL1, MYBL2, MYC, MYCLP1, MYCN, MYF5, MYF6, MYOD1, MYOG, MYT1, MZF1, NANOG, NEUROD1, NEUROD2, NEUROD6, NEUROG1, NEUROG3, NFAT5, NFATC1, NFATC2, NFATC3, NFATC4, NFE2, NFE2L1, NFE2L2
- NFE2L3, NFIA, NFIB, NFIC, NFIX, NFKB1, NFKB2, NFX1, NFYA, NFYB, NFYC, NKX2-1, NKX2-3, NKX2-5, NKX3-1, NKX6-1, NKX6-2, NOTO, NPAS1, NPAS2, NR0B1, NR1D1, NR1D2, NR1H2, NR1H3, NR1H4, NR1I2, NR1I3, NR2C1, NR2C2, NR2E1, NR2E3, NR2F1, NR2F2, NR2F6, NR3C1, NR3C2, NR4A1, NR4A2, NR4A3, NR5A1, NR5A2, NR6A1, NRL, NSD2, OLIG1, OLIG2, ONECUT1, ONECUT2, OTX1
- OTX2, PAX1, PAX2, PAX3, PAX4, PAX5, PAX6, PAX7, PAX8, PAX9, PBX1, PBX2, PBX3, PDX1, PGR, PHOX2A, PHOX2B, PITX1, PITX2, PITX3, PKNOX1, PLAG1, PLAGL1, PLAGL2, POU1F1, POU2F1, POU2F2, POU2F3, POU3F1, POU3F2, POU3F3, POU3F4, POU4F1, POU4F2, POU4F3, POU5F1, POU6F1, POU6F2, PPARA, PPARD, PPARG, PRDM1, PRDM2, PRDM4, PRDM5, PRDM7, PROP1, PROX1, PROX2, PRRX1
- PRRX2, PTF1A, RARA, RARB, RARG, RAX, RBAK, RBPJ, RBPJL, RCOR1, RCOR2, REL, RELA, RELB, REST, RFX1, RFX2, RFX3, RFX5, RORA, RORB, RORC, RREB1, RUNX1, RUNX2, RUNX3, RXRA, RXRB, RXRG, SALL1, SALL2, SATB1, SATB2, SCRT1, SHOX, SHOX2, SIX1, SIX2, SIX3, SIX4, SIX5, SIX6, SKI, SKIL, SKOR1, SMAD1, SMAD2, SMAD3, SMAD4, SMAD5
- SMAD9, SNAI1, SNAI2, SNAPC4, SOHLH1, SOX1, SOX10, SOX11, SOX12, SOX13, SOX14, SOX15, SOX17, SOX18, SOX2, SOX21, SOX3, SOX30, SOX4, SOX5, SOX6, SOX7, SOX8, SOX9, SP1, SP2, SP3, SP4, SP5, SP6, SP7, SP9, SPDEF, SPI1, SPIB, SPIC, SREBF1, SREBF2, SRF, SRY, ST18, STAT1, STAT2, STAT3, STAT4, STAT5A, STAT5B, STAT6, TBX1, TBX10
- TBX19, TBX2, TBX21, TBX3, TBX4, TBX5, TBX6, TBXT, TCF12, TCF15, TCF21, TCF3, TCF4, TCF7, TCF7L1, TCF7L2, TCFL5, TEAD1, TEAD2, TEAD3, TEAD4, TEF, TFAM, TFAP2A, TFAP2B, TFAP2C, TFAP2D, TFAP2E, TFAP4, TFCP2, TFCP2L1, TFDP1, TFDP2, TFE3, TFEB, TFEC, TGIF1, TGIF2LX, TGIF2LY, THRA, THRB, TLX1, TLX2, TLX3, TP53, TP63, TP73, TRERF1, TRPS1, TSC22D1
- TSC22D3, TSHZ3, TWIST1, UBP1, UBTF, USF1, USF2, VAX1, VAX2, VDR, VSX1, VSX2, WT1, XBP1, YBX1, YBX3, YY1, YY2, ZBED1, ZBTB14, ZBTB17, ZBTB18, ZBTB33, ZBTB38, ZBTB4, ZBTB48, ZBTB7A, ZBTB7B, ZEB1, ZEB2, ZFHX3, ZFPM1, ZFPM2, ZFX, ZFY, ZGLP1, ZHX1, ZHX2, ZHX3, ZIC1, ZIC2, ZNF10, ZNF12, ZNF14, ZNF143, ZNF146, ZNF148, ZNF157, ZNF16, ZNF160
- ZNF174, ZNF175, ZNF180, ZNF181, ZNF182, ZNF19, ZNF197, ZNF2, ZNF200, ZNF202, ZNF205, ZNF215, ZNF22, ZNF23, ZNF230, ZNF236, ZNF24, ZNF25, ZNF254, ZNF26, ZNF260, ZNF267, ZNF268, ZNF273, ZNF274, ZNF28, ZNF281, ZNF282, ZNF3, ZNF30, ZNF32, ZNF322, ZNF35, ZNF350, ZNF37A, ZNF384, ZNF385A, ZNF395, ZNF396, ZNF398, ZNF410, ZNF43, ZNF44, ZNF444, ZNF451, ZNF551, ZNF593, ZNF622, ZNF644, ZNF7
- ZNF708, ZNF76, ZNF91, ZNFX1, ZSCAN2

Category: a